NUDT14 (nudix (nucleoside diphosphate linked moiety X)-type motif 14)
Signalling relations curated in SPIKE. Organism: Homo sapiens.

Interacts with: ZHX2 (Y2H) [PMID 12620389]; RAF1 (Y2H) [PMID 17145710]; ARAF (Y2H) [PMID 12620389, 17145710]